A drug

Properties
Formula: C28H34F2O7
Exact mass: 520.2273
Mol weight: 520.56

Efficacy
Anti-inflammatory

The drug described above: Ciprocinonide (USAN/INN)
KEGG drug D03520

Comment
Adrenocortical steroid

Cross-references
CAS: 58524-83-7
PubChem: 17397654
LigandBox: D03520
NIKKAJI: J10.302K
